MNXR119744: reaction in the MetaNetX namespace

Reaction: GDP-mycosamine (MNXM1100730) + demycosaminyl-candicidin III (MNXM148208) = GDP (MNXM1103285) + H(+) (MNXM1) + Candicidin D (MNXM736376)
Mass and charge balanced.
Compounds:
- GDP-mycosamine (MNXM1100730; metacycM:CPD-17206), C16H25N6O14P2, charge -1, SMILES C[C@H]1O[C@H](OP(=O)([O-])OP(=O)([O-])OC[C@H]2O[C@@H](N3C=NC4=C3N=C(N)NC4=O)[C@H](O)[C@@H]2O)[C@@H](O)[C@@H]([NH3+])[C@@H]1O
- demycosaminyl-candicidin III (MNXM148208; metacycM:CPD-17207), C53H72NO15, charge -1, SMILES CC1/C=C/C=C/C=C/C=C/C=C/C=C/C=C/C(O)CC2OC(O)(CC(O)CC(O)CC(O)CC(=O)CCCC(=O)CC(=O)OC1C(C)CC(C)C(O)CC(=O)C1=CC=C(N)C=C1)CC(O)C2C(=O)[O-]
- GDP (MNXM1103285; chebi:58189), C10H12N5O11P2, charge -3, SMILES NC1=NC2=C(N=CN2[C@@H]2O[C@H](COP(=O)([O-])OP(=O)([O-])[O-])[C@@H](O)[C@H]2O)C(=O)N1
- H(+) (MNXM1; mnx:PROTON), H, charge 1, SMILES [H+]
- Candicidin D (MNXM736376; keggC:C06690), C59H84N2O18, charge 0, SMILES CC1/C=C/C=C/C=C/C=C/C=C/C=C/C=C/C(OC2O[C@H](C)[C@@H](O)[C@H](N)[C@@H]2O)CC2OC(O)(CC(O)CC(O)CC(O)CC(=O)CCCC(=O)CC(=O)OC1C(C)CC(C)C(O)CC(=O)C1=CC=C(N)C=C1)CC(O)C2C(=O)O
EC numbers: 2.4.1

The same reaction in each source database:
- MetaCyc RXN-15971: GDP-mycosamine + demycosaminyl-candicidin III => candicidin III + GDP + H+
- ModelSEED rxn42549: demycosaminyl-candicidin D + GDP-mycosamine = GDP + FR-008-III
